Regulon: T-box(His) regulon
Species: Lactococcus lactis subsp. lactis Il1403
Database: RegPrecise 3
Biological process: Amino acid metabolism
Effector: His-tRNA
Regulator family: RF00230
Regulog: T-box(His) - Streptococcaceae
Regulator type: RNA regulatory element
Size: 11 genes in 1 operons
Method: comparative genomics reconstruction; positions are relative to the first gene's start codon

Regulated operons:
Operon hisC-hisZ-hisG-hisD-hisB-ymdC-hisH-hisA-hisF-his(I/E)-hisK
  Element: CGAGAGATGAAAAGA... at -271 (score 83.2)
  hisC (L0065): Histidinol-phosphate aminotransferase (EC 2.6.1.9)
  hisZ (L0341): ATP phosphoribosyltransferase regulatory subunit (EC 2.4.2.17)
  hisG (L0066): ATP phosphoribosyltransferase catalytic subunit (EC 2.4.2.17)
  hisD (L0067): Histidinol dehydrogenase (EC 1.1.1.23)
  hisB (L0068): Imidazoleglycerol-phosphate dehydratase (EC 4.2.1.19)
  ymdC (L33782): Probable aminoglycoside 3'-phosphotransferase (EC 2.7.1.95) (Kanamycin kinase)
  hisH (L0069): Imidazole glycerol phosphate synthase amidotransferase subunit (EC 2.4.2.-)
  hisA (L0070): Phosphoribosylformimino-5-aminoimidazole carboxamide ribotide isomerase (EC 5.3.1.16)
  hisF (L0071): Imidazole glycerol phosphate synthase cyclase subunit (EC 4.1.3.-)
  his(I/E) (L0072): Phosphoribosyl-AMP cyclohydrolase (EC 3.5.4.19) / Phosphoribosyl-ATP pyrophosphatase (EC 3.6.1.31)
  hisK (L37351): Histidinol-phosphatase (EC 3.1.3.15)
